Organism: Homo sapiens
Source: miRTarBase
Content: experimentally tested microRNA to target interactions; genes are those of the organism named

Weak evidence from HITS-CLIP, PMID 19536157 (5):
- CYSLTR2 (cysteinyl leukotriene receptor 2)
- DNAJC11 (DnaJ heat shock protein family (Hsp40) member C11)
- STAC (SH3 and cysteine rich domain)
- TMBIM4 (transmembrane BAX inhibitor motif containing 4)
- ZNF85 (zinc finger protein 85)

Weak evidence from HITS-CLIP, PMID 23313552 (8):
- ARHGEF18 (Rho/Rac guanine nucleotide exchange factor 18)
- ATP6AP1 (ATPase H+ transporting accessory protein 1)
- FKBP15 (FKBP prolyl isomerase family member 15)
- GSN (gelsolin)
- MINK1 (misshapen like kinase 1)
- NR4A3 (nuclear receptor subfamily 4 group A member 3)
- RAB4A (RAB4A, member RAS oncogene family)
- SELENOI (selenoprotein I)

Weak evidence from HITS-CLIP, PMID 23824327 (20):
- HUS1 (HUS1 checkpoint clamp component)
- MAST3 (microtubule associated serine/threonine kinase 3)
- SLC35E2A (solute carrier family 35 member E2A (pseudogene))
- PSMB2 (proteasome 20S subunit beta 2)
- ZBTB40 (zinc finger and BTB domain containing 40)
- MOCS3 (molybdenum cofactor synthesis 3)
- MYH9 (myosin heavy chain 9)
- ZDHHC20 (zDHHC palmitoyltransferase 20)
- LZIC (leucine zipper and CTNNBIP1 domain containing)
- TRPM6 (transient receptor potential cation channel subfamily M member 6)
- MTHFD2 (methylenetetrahydrofolate dehydrogenase (NADP+ dependent) 2, methenyltetrahydrofolate cyclohydrolase)
- CDC73 (cell division cycle 73)
- ARHGAP18 (Rho GTPase activating protein 18)
- SUGT1 (SGT1 assembly cochaperone of MIS12 kinetochore complex)
- LTBR (lymphotoxin beta receptor)
- CYP51A1 (cytochrome P450 family 51 subfamily A member 1)
- ACOX1 (acyl-CoA oxidase 1)
- RGS6 (regulator of G protein signaling 6)
- GJD3 (gap junction protein delta 3)
- CCDC149 (coiled-coil domain containing 149)

Weak evidence from HITS-CLIP, PMID 27418678 (8):
- PDE3A (phosphodiesterase 3A)
- RAB3IP (RAB3A interacting protein)
- CASTOR2 (cytosolic arginine sensor for mTORC1 subunit 2)
- ASB3 (ankyrin repeat and SOCS box containing 3)
- GPR75-ASB3 (GPR75-ASB3 readthrough)
- ACTC1 (actin alpha cardiac muscle 1)
- OR1E1 (olfactory receptor family 1 subfamily E member 1)
- PRKAR2A (protein kinase cAMP-dependent type II regulatory subunit alpha)

Weak evidence from PAR-CLIP, PMID 20371350 (17):
IQSEC3, ZNF507, MARVELD1, BCL7A, COL1A2, CRK, SLC6A9, PRRT2, HSPB6, ERI2, TMEM98, SEMA6D, MIDN, UNC119B, ZMYND11, CTDSP1, CCDC137

Weak evidence from PAR-CLIP, PMID 21572407 (5):
SLC71A2, SKI, MYH2, TSPYL1, DHCR7

Weak evidence from PAR-CLIP, PMID 22012620 (3):
- TOR1AIP1 (torsin 1A interacting protein 1)
- RAB32 (RAB32, member RAS oncogene family)
- RPRD2 (regulation of nuclear pre-mRNA domain containing 2)

Weak evidence from PAR-CLIP, PMID 22100165 (9):
- DRAXIN (dorsal inhibitory axon guidance protein)
- PDE6D (phosphodiesterase 6D)
- NKX6-1 (NK6 homeobox 1)
- MRO (maestro)
- EXT1 (exostosin glycosyltransferase 1)
- HIP1 (huntingtin interacting protein 1)
- NPY4R (neuropeptide Y receptor Y4)
- RPL12 (ribosomal protein L12)
- CLPX (caseinolytic mitochondrial matrix peptidase chaperone subunit X)

Weak evidence from PAR-CLIP, PMID 22291592 (2):
AHCYL2, NKX2-5

Weak evidence from PAR-CLIP, PMID 23446348 (12):
- EVX1 (even-skipped homeobox 1)
- CERT1 (ceramide transporter 1)
- ZNF207 (zinc finger protein 207)
- EBNA1BP2 (EBNA1 binding protein 2)
- ANKRD45 (ankyrin repeat domain 45)
- BTBD19 (BTB domain containing 19)
- GPATCH8 (G-patch domain containing 8)
- SCUBE1 (signal peptide, CUB domain and EGF like domain containing 1)
- CPM (carboxypeptidase M)
- PRKD3 (protein kinase D3)
- HOXB6 (homeobox B6)
- LUZP1 (leucine zipper protein 1)

Weak evidence from PAR-CLIP, PMID 23592263 (129):
- ABHD14B (abhydrolase domain containing 14B)
- ABHD2 (abhydrolase domain containing 2, acylglycerol lipase)
- ALKBH5 (alkB homolog 5, RNA demethylase)
- AP2M1 (adaptor related protein complex 2 subunit mu 1)
- AP3D1 (adaptor related protein complex 3 subunit delta 1)
- APH1A (aph-1A gamma-secretase subunit)
- APOA1 (apolipoprotein A1)
- ARHGAP39 (Rho GTPase activating protein 39)
- ARRB2 (arrestin beta 2)
- ASXL3 (ASXL transcriptional regulator 3)
- BICRA (BRD4 interacting chromatin remodeling complex associated protein)
- BTG2 (BTG anti-proliferation factor 2)
- C19orf47 (chromosome 19 open reading frame 47)
- C5orf24 (chromosome 5 open reading frame 24)
- CACNB1 (calcium voltage-gated channel auxiliary subunit beta 1)
- CAVIN1 (caveolae associated protein 1)
- CCND1 (cyclin D1)
- CDH6 (cadherin 6)
- CDK14 (cyclin dependent kinase 14)
- CHAC1 (ChaC glutathione specific gamma-glutamylcyclotransferase 1)
- CRTC2 (CREB regulated transcription coactivator 2)
- CYP4A11 (cytochrome P450 family 4 subfamily A member 11)
- CYP4A22 (cytochrome P450 family 4 subfamily A member 22)
- DDX11 (DEAD/H-box helicase 11)
- DNLZ (DNL-type zinc finger)
- EIF4EBP2 (eukaryotic translation initiation factor 4E binding protein 2)
- EIF5AL1 (eukaryotic translation initiation factor 5A like 1)
- ERG28 (ergosterol biosynthesis 28 homolog)
- F2RL3 (F2R like thrombin or trypsin receptor 3)
- FN3K (fructosamine 3 kinase)
- FOSL1 (FOS like 1, AP-1 transcription factor subunit)
- FOSL2 (FOS like 2, AP-1 transcription factor subunit)
- FXYD1 (FXYD domain containing ion transport regulator 1)
- GBA2 (glucosylceramidase beta 2)
- GFER (growth factor, augmenter of liver regeneration)
- GLG1 (golgi glycoprotein 1)
- GPR20 (G protein-coupled receptor 20)
- GPRASP3 (G protein-coupled receptor associated sorting protein family member 3)
- GRB2 (growth factor receptor bound protein 2)
- GRINA (glutamate ionotropic receptor NMDA type subunit associated protein 1)
- GRSF1 (G-rich RNA sequence binding factor 1)
- HDLBP (high density lipoprotein binding protein)
- HNRNPC (heterogeneous nuclear ribonucleoprotein C)
- ILK (integrin linked kinase)
- ISL2 (ISL LIM homeobox 2)
- ITM2C (integral membrane protein 2C)
- KCTD15 (potassium channel tetramerization domain containing 15)
- KDM5C (lysine demethylase 5C)
- KHSRP (KH-type splicing regulatory protein)
- KLF13 (KLF transcription factor 13)
- KLHDC3 (kelch domain containing 3)
- LENG8 (leukocyte receptor cluster member 8)
- LHFPL3 (LHFPL tetraspan subfamily member 3)
- LLGL2 (LLGL scribble cell polarity complex component 2)
- LRP10 (LDL receptor related protein 10)
- MAT2A (methionine adenosyltransferase 2A)
- MPRIP (myosin phosphatase Rho interacting protein)
- MSX2 (msh homeobox 2)
- MYO1C (myosin IC)
- NACC2 (NACC family member 2)
- NCS1 (neuronal calcium sensor 1)
- NOL10 (nucleolar protein 10)
- NXPH3 (neurexophilin 3)
- OLR1 (oxidized low density lipoprotein receptor 1)
- PABPC1L2A (poly(A) binding protein cytoplasmic 1 like 2A)
- PABPC1L2B (poly(A) binding protein cytoplasmic 1 like 2B)
- PABPN1 (poly(A) binding protein nuclear 1)
- PDGFB (platelet derived growth factor subunit B)
- PHF5A (PHD finger protein 5A)
- PIK3C2B (phosphatidylinositol-4-phosphate 3-kinase catalytic subunit type 2 beta)
- POGK (pogo transposable element derived with KRAB domain)
- POLR2D (RNA polymerase II subunit D)
- PPP1R11 (protein phosphatase 1 regulatory inhibitor subunit 11)
- PPP1R16B (protein phosphatase 1 regulatory subunit 16B)
- PRICKLE4 (prickle planar cell polarity protein 4)
- PRRC2A (proline rich coiled-coil 2A)
- PTGES2 (prostaglandin E synthase 2)
- PTGFRN (prostaglandin F2 receptor inhibitor)
- RAPGEF1 (Rap guanine nucleotide exchange factor 1)
- RARA (retinoic acid receptor alpha)
- REPIN1 (replication initiator 1)
- RGP1 (RGP1 partner of RAB6A GEF complex)
- RIF1 (replication timing regulatory factor 1)
- RNF11 (ring finger protein 11)
- RNLS (renalase, FAD dependent amine oxidase)
- RREB1 (ras responsive element binding protein 1)
- RTL8A (retrotransposon Gag like 8A)
- SDK1 (sidekick cell adhesion molecule 1)
- SESN2 (sestrin 2)
- SF3B3 (splicing factor 3b subunit 3)
- SH3PXD2A (SH3 and PX domains 2A)
- SHISA6 (shisa family member 6)
- SHMT2 (serine hydroxymethyltransferase 2)
- SIX3 (SIX homeobox 3)
- SLC27A1 (solute carrier family 27 member 1)
- SLC35F6 (solute carrier family 35 member F6)
- SLC48A1 (solute carrier family 48 member 1)
- SLC7A5 (solute carrier family 7 member 5)
- SLC9A1 (solute carrier family 9 member A1)
- SNX19 (sorting nexin 19)
- SP1 (Sp1 transcription factor)
- SPSB1 (splA/ryanodine receptor domain and SOCS box containing 1)
- SRP14 (signal recognition particle 14)
- SSRP1 (structure specific recognition protein 1)
- SYCE1L (synaptonemal complex central element protein 1 like)
- TAF12 (TATA-box binding protein associated factor 12)
- TGIF1 (TGFB induced factor homeobox 1)
- TIPE3 (TNF alpha induced protein 8 like 3)
- TMEM254 (transmembrane protein 254)
- TMEM37 (transmembrane protein 37)
- TNPO2 (transportin 2)
- TNRC6A (trinucleotide repeat containing adaptor 6A)
- TPM3 (tropomyosin 3)
- TRMT9B (tRNA methyltransferase 9B (putative))
- TSEN54 (tRNA splicing endonuclease subunit 54)
- TTLL9 (tubulin tyrosine ligase like 9)
- TUBB2A (tubulin beta 2A class IIa)
- UNK (unk zinc finger)
- URM1 (ubiquitin related modifier 1)
- VPS37C (VPS37C subunit of ESCRT-I)
- WDTC1 (WD and tetratricopeptide repeats 1)
- WNK2 (WNK lysine deficient protein kinase 2)
- WNT7B (Wnt family member 7B)
- ZNF212 (zinc finger protein 212)
- ZNF385A (zinc finger protein 385A)
- ZNF436 (zinc finger protein 436)
- ZNF444 (zinc finger protein 444)
- ZNF689 (zinc finger protein 689)
- ZNF8 (zinc finger protein 8)

Weak evidence from PAR-CLIP, PMID 24398324 (5):
- NRBP1 (nuclear receptor binding protein 1)
- RBPJL (recombination signal binding protein for immunoglobulin kappa J region like)
- MYH14 (myosin heavy chain 14)
- KIF5B (kinesin family member 5B)
- CSNK1G1 (casein kinase 1 gamma 1)

Weak evidence from PAR-CLIP, PMID 26701625 (73):
MLEC HOXD3 H4C5 SEC22C NGFR ELFN2 FOXJ2 NPTXR ANKRD52 RNF185 TPD52L2 MARCKSL1 ATXN1L CRY2 FEM1A MPLKIP SETD5 MAFG COL1A1 NR1H2 SSU72 RNF187 USP12 PLEKHM1 RNF40
FBXL18 CERS2 PKM FOXK1 KRT80 FSCN1 PGAM5 CTBP1 MAZ STK35 ONECUT3 REEP4 NFIX MSX1 RHOC SZRD1 SH3GL1 PPP1R13L WDR82 DDA1 WBP2 KCNK5 CAPN1 NLE1 ADGRL1
UBE2Z ARHGDIA ZNF516 CTSA RALY NAB2 INTS3 TMEM86B PEX26 SACK1H LMNB2 LILRA2 RBM14-RBM4 PRAG1 SMC1A CAPZB STMP1 SBNO1 RAB5C CNOT12 SBF1 SENP2 SCGB2A2

Weak evidence from PAR-CLIP, PMID 27292025 (9):
- CDKN1A (cyclin dependent kinase inhibitor 1A)
- CORO7 (coronin 7)
- MYOM2 (myomesin 2)
- NDUFAF3 (NADH:ubiquinone oxidoreductase complex assembly factor 3)
- NDUFB11 (NADH:ubiquinone oxidoreductase subunit B11)
- SDHAF1 (succinate dehydrogenase complex assembly factor 1)
- SMU1 (SMU1 DNA replication regulator and spliceosomal factor)
- SPTBN5 (spectrin beta, non-erythrocytic 5)
- TOR2A (torsin family 2 member A)

microRNA: hsa-miR-5196-5p
